RHEA:38895: a 1,2-diacyl-sn-glycero-3-phosphoethanolamine(in) = a 1,2-diacyl-sn-glycero-3-phosphoethanolamine(out)

Left side:
- a 1,2-diacyl-sn-glycero-3-phosphoethanolamine [1,2-diacyl-sn-glycero-3-phosphoethanolamine zwitterion] (inside): CHEBI:64612; formula C7H12NO8PR2, charge 0; SMILES [1*]C(=O)OC[C@H](COP(=O)([O-])OCC[NH3+])OC([2*])=O
Right side:
- a 1,2-diacyl-sn-glycero-3-phosphoethanolamine [1,2-diacyl-sn-glycero-3-phosphoethanolamine zwitterion] (outside): CHEBI:64612; formula C7H12NO8PR2, charge 0; SMILES [1*]C(=O)OC[C@H](COP(=O)([O-])OCC[NH3+])OC([2*])=O
Reaction SMILES (left to right): [1*]C(=O)OC[C@H](COP(=O)([O-])OCC[NH3+])OC([2*])=O>>[1*]C(=O)OC[C@H](COP(=O)([O-])OCC[NH3+])OC([2*])=O
Status: approved, transport across a membrane, chemically balanced.

Enzymes curated in Swiss-Prot (137 proteins, 57 organisms):
- Bos taurus (Bovine): CLPTM1L, Lipid scramblase CLPTM1L (A2VE61; by similarity); SERINC3, Serine incorporator 3 (A4FUZ5; by similarity); MTTP, Microsomal triglyceride transfer protein large subunit (P55156; physiological direction left-to-right; experimental; PMID:15897609); VMP1, Vacuole membrane protein 1 (Q0VCK9; by similarity); ATG9A, Autophagy-related protein 9A (Q3T904; by similarity); SERINC2, Serine incorporator 2 (Q58CW5; by similarity)
- Drosophila melanogaster (Fruit fly): Mtp, Microsomal triacylglycerol transfer protein (Q9VIH3; experimental; PMID:16478722)
- Homo sapiens (Human): PLSCR1, Phospholipid scramblase 1 (O15162; physiological direction left-to-right; experimental; PMID:18629440); PLTP, Phospholipid transfer protein (P55058; physiological direction left-to-right; experimental; PMID:9132017); MTTP, Microsomal triglyceride transfer protein large subunit (P55157; physiological direction left-to-right; experimental; PMID:15897609, PMID:16478722); SERINC3, Serine incorporator 3 (Q13530; experimental; PMID:37474505); ATG2A, Autophagy-related protein 2 homolog A (Q2TAZ0; experimental; PMID:30952800, PMID:31271352); TMEM41B, Transmembrane protein 41B (Q5BJD5; experimental; PMID:33850023, PMID:33929485); ATG9B, Autophagy-related protein 9B (Q674R7; by similarity); ATG9A, Autophagy-related protein 9A (Q7Z3C6; experimental; PMID:33106659, PMID:33850023); SERINC5, Serine incorporator 5 (Q86VE9; experimental; PMID:37474505); ATG2B, Autophagy-related protein 2 homolog B (Q96BY7; experimental; PMID:31721365); VMP1, Vacuole membrane protein 1 (Q96GC9; experimental; PMID:33850023, PMID:33929485); CLPTM1L, Lipid scramblase CLPTM1L (Q96KA5; experimental; PMID:35344438); SERINC2, Serine incorporator 2 (Q96SA4; experimental; PMID:37474505); PLSCR3, Phospholipid scramblase 3 (Q9NRY6; physiological direction left-to-right and right-to-left; experimental; PMID:29337693, PMID:31769662)
- Mus musculus (Mouse): Mttp, Microsomal triglyceride transfer protein large subunit (O08601; physiological direction left-to-right; experimental; PMID:15897609); Pltp, Phospholipid transfer protein (P55065; physiological direction left-to-right; by similarity); Atg9a, Autophagy-related protein 9A (Q68FE2; by similarity); Atg9b, Autophagy-related protein 9B (Q6EBV9; by similarity); Atg2a, Autophagy-related protein 2 homolog A (Q6P4T0; by similarity); Atg2b, Autophagy-related protein 2 homolog B (Q80XK6; by similarity); Serinc5, Serine incorporator 5 (Q8BHJ6; by similarity); Clptm1l, Lipid scramblase CLPTM1L (Q8BXA5; by similarity); Serinc2, Serine incorporator 2 (Q8K0E7; by similarity); Tmem41b, Transmembrane protein 41B (Q8K1A5; by similarity); Vmp1, Vacuole membrane protein 1 (Q99KU0; by similarity); Plscr3, Phospholipid scramblase 3 (Q9JIZ9; physiological direction left-to-right; by similarity); Plscr1, Phospholipid scramblase 1 (Q9JJ00; physiological direction left-to-right; by similarity); Serinc3, Serine incorporator 3 (Q9QZI9; by similarity)
- Plasmodium chabaudi chabaudi: PCHAS_020730, StAR-related lipid transfer protein (A0A4V6M8U2; experimental; PMID:24043620)
- Plasmodium falciparum (isolate 3D7): PF3D7_0104200, StAR-related lipid transfer protein (Q8I298; experimental; PMID:24043620); PLSCR, Phospholipid scramblase (Q8IJH8; physiological direction left-to-right; experimental; PMID:33974939)
- Plasmodium knowlesi (strain H): PKH_020910, StAR-related lipid transfer protein (A0A384KPW4; experimental; PMID:24043620)
- Rattus norvegicus (Rat): Mttp, Microsomal triglyceride transfer protein large subunit (D4A1W8; physiological direction left-to-right; experimental; PMID:15897609); Plscr1, Phospholipid scramblase 1 (P58195; physiological direction left-to-right; by similarity); Tmem41b, Transmembrane protein 41B (Q5FVN2; by similarity); Atg9a, Autophagy-related protein 9A (Q5FWU3; by similarity); Serinc5, Serine incorporator 5 (Q63175; by similarity); Plscr3, Phospholipid scramblase 3 (Q6QBQ4; physiological direction left-to-right; experimental; PMID:29171872); Vmp1, Vacuole membrane protein 1 (Q91ZQ0; by similarity)
- Saccharomyces cerevisiae (strain ATCC 204508 / S288c) (Baker's yeast): ATG2, Autophagy-related protein 2 (P53855; by similarity); ATG9, Autophagy-related protein 9 (Q12142; experimental; PMID:33106658)
- Schizosaccharomyces pombe (strain 972 / ATCC 24843) (Fission yeast): atg9, Autophagy-related protein 9 (O74312; by similarity); atg2, Autophagy-related protein 2 (O94649; experimental; PMID:30911189)
- Arabidopsis thaliana (Mouse-ear cress): ATG2, Autophagy-related protein 2 (F8S296; by similarity)
- Aspergillus clavatus (strain ATCC 1007 / CBS 513.65 / DSM 816 / NCTC 3887 / NRRL 1 / QM 1276 / 107): atg9, Autophagy-related protein 9 (A1CU77; by similarity); atg2, Autophagy-related protein 2 (A1CUF9; by similarity)
- Aspergillus fischeri (strain ATCC 1020 / DSM 3700 / CBS 544.65 / FGSC A1164 / JCM 1740 / NRRL 181 / WB 181) (Neosartorya fischeri): atg9, Autophagy-related protein 9 (A1DNW0; by similarity); atg2, Autophagy-related protein 2 (A1DP40; by similarity)
- Aspergillus fumigatus (strain ATCC MYA-4609 / CBS 101355 / FGSC A1100 / Af293) (Neosartorya fumigata): atg2, Autophagy-related protein 2 (Q4WLK5; by similarity); atg9, Autophagy-related protein 9 (Q4WLT9; by similarity)
- Aspergillus nidulans (strain FGSC A4 / ATCC 38163 / CBS 112.46 / NRRL 194 / M139) (Emericella nidulans): atg2, Autophagy-related protein 2 (Q5B1T9; by similarity); atg9, Autophagy-related protein 9 (Q5B6U6; by similarity)
- Aspergillus niger (strain ATCC MYA-4892 / CBS 513.88 / FGSC A1513): atg9, Autophagy-related protein 9 (A2QLJ9; by similarity); atg2, Autophagy-related protein 2 (A2QSC9; by similarity)
- Aspergillus oryzae (strain ATCC 42149 / RIB 40) (Yellow koji mold): atg2, Autophagy-related protein 2 (Q2ULE1; by similarity); atg9, Autophagy-related protein 9 (Q2UUT6; by similarity)
- Aspergillus terreus (strain NIH 2624 / FGSC A1156): atg2, Autophagy-related protein 2 (Q0CSI0; by similarity)
- Botrytis cinerea (strain B05.10) (Noble rot fungus) (Botryotinia fuckeliana): atg2, Autophagy-related protein 2 (A6S7C7; by similarity)
- Caenorhabditis elegans: atg-2, Autophagy-related protein 2 (Q21480; by similarity)
- Candida albicans (strain SC5314 / ATCC MYA-2876) (Yeast): SPO72, Autophagy-related protein 2 (Q59X11; by similarity); ATG9, Autophagy-related protein 9 (Q5ANC9; by similarity)
- Candida glabrata (strain ATCC 2001 / BCRC 20586 / JCM 3761 / NBRC 0622 / NRRL Y-65 / CBS 138) (Yeast) (Nakaseomyces glabratus): ATG2, Autophagy-related protein 2 (Q6FP05; by similarity); ATG9, Autophagy-related protein 9 (Q6FQT7; by similarity)
- Chaetomium globosum (strain ATCC 6205 / CBS 148.51 / DSM 1962 / NBRC 6347 / NRRL 1970) (Soil fungus): ATG2, Autophagy-related protein 2 (Q2GYD8; by similarity)
- Coccidioides immitis (strain RS) (Valley fever fungus): ATG9, Autophagy-related protein 9 (Q1E6Q3; by similarity); ATG2, Autophagy-related protein 2 (Q1E702; by similarity)
- Cryptococcus deneoformans (strain B-3501A) (Cryptococcus neoformans var. neoformans serotype D): ATG2, Autophagy-related protein 2 (P0CM31; by similarity); ATG9, Autophagy-related protein 9 (P0CM41; by similarity)
- Cryptococcus deneoformans (strain JEC21 / ATCC MYA-565) (Cryptococcus neoformans var. neoformans serotype D): ATG2, Autophagy-related protein 2 (P0CM30; by similarity); ATG9, Autophagy-related protein 9 (P0CM40; by similarity)
- Cryptococcus gattii (Filobasidiella gattii) (Cryptococcus bacillisporus): ATG9, Autophagy-related protein 9 (Q6TGJ4; by similarity)
- Danio rerio (Zebrafish) (Brachydanio rerio): mttp, Microsomal triglyceride transfer protein large subunit (A0A0R4IVV0; physiological direction left-to-right; by similarity); tmem41b, Transmembrane protein 41B (A1A5V7; by similarity); clptm1l, Lipid scramblase CLPTM1L (Q6DHU1; by similarity); vmp1, Vacuole membrane protein 1 (Q6NYY9; by similarity); serinc5, Serine incorporator 5 (Q803X0; by similarity)
- Debaryomyces hansenii (strain ATCC 36239 / CBS 767 / BCRC 21394 / JCM 1990 / NBRC 0083 / IGC 2968) (Yeast) (Torulaspora hansenii): ATG2, Autophagy-related protein 2 (Q6BTX0; by similarity); ATG9, Autophagy-related protein 9 (Q6BW58; by similarity)
- Dictyostelium discoideum (Social amoeba): atg9, Autophagy-related protein 9 (Q54NA3; by similarity); vmp1, Vacuole membrane protein 1 homolog (Q54NL4; by similarity)
- Eremothecium gossypii (strain ATCC 10895 / CBS 109.51 / FGSC 9923 / NRRL Y-1056) (Yeast) (Ashbya gossypii): ATG9, Autophagy-related protein 9 (Q75A48; by similarity); ATG2, Autophagy-related protein 2 (Q75E74; by similarity)
- Gallus gallus (Chicken): TMEM41B, Transmembrane protein 41B (Q5ZIL6; by similarity); CLPTM1L, Lipid scramblase CLPTM1L (Q5ZKJ0; by similarity)
- Gibberella zeae (strain ATCC MYA-4620 / CBS 123657 / FGSC 9075 / NRRL 31084 / PH-1) (Wheat head blight fungus) (Fusarium graminearum): ATG2, Autophagy-related protein 2 (I1S0P7; by similarity); ATG9, Autophagy-related protein 9 (I1S9X9; by similarity)
- Histoplasma mississippiense (Darling's disease fungus): ATG2, Autophagy-related protein 2 (A6R6E3; by similarity)
- Kluyveromyces lactis (strain ATCC 8585 / CBS 2359 / DSM 70799 / NBRC 1267 / NRRL Y-1140 / WM37) (Yeast) (Candida sphaerica): ATG2, Autophagy-related protein 2 (Q6CQ43; by similarity); ATG9, Autophagy-related protein 9 (Q6CT08; by similarity)
- Kluyveromyces marxianus (strain DMKU3-1042 / BCC 29191 / NBRC 104275) (Yeast) (Candida kefyr): ATG2, Autophagy-related protein 2 (W0TCD0; by similarity); ATG9, Autophagy-related protein 9 (W0TIW1; by similarity)
- Komagataella pastoris (Yeast) (Pichia pastoris): ATG9, Autophagy-related protein 9 (Q876N4; by similarity); ATG2, Autophagy-related protein 2 (Q9HFR4; by similarity)
- Macaca fascicularis (Crab-eating macaque) (Cynomolgus monkey): SERINC5, Serine incorporator 5 (Q4R6L9; by similarity)
- Mesocricetus auratus (Golden hamster): MTTP, Microsomal triglyceride transfer protein large subunit (P55158; physiological direction left-to-right; by similarity)
- Meyerozyma guilliermondii (strain ATCC 6260 / CBS 566 / DSM 6381 / JCM 1539 / NBRC 10279 / NRRL Y-324) (Yeast) (Candida guilliermondii): ATG9, Autophagy-related protein 9 (A5DEX5; by similarity)
- Mycosarcoma maydis (Corn smut fungus) (Ustilago maydis): ATG9, Autophagy-related protein 9 (Q4P683; by similarity); ATG2, Autophagy-related protein 2 (Q4PFE7; by similarity)
- Neurospora crassa (strain ATCC 24698 / 74-OR23-1A / CBS 708.71 / DSM 1257 / FGSC 987): apg-7, Autophagy-related protein 9 (Q7S4D7; by similarity); apg-2, Autophagy-related protein 2 (Q871L5; by similarity)
- Parastagonospora nodorum (strain SN15 / ATCC MYA-4574 / FGSC 10173) (Glume blotch fungus) (Phaeosphaeria nodorum): ATG9, Autophagy-related protein 9 (Q0UYL2; by similarity)
- Penicillium rubens (strain ATCC 28089 / DSM 1075 / NRRL 1951 / Wisconsin 54-1255) (Penicillium chrysogenum): atg2, Autophagy-related protein 2 (A7KAL3; by similarity); atg9, Autophagy-related protein 9 (A7KAM0; by similarity)
- Pichia angusta (Yeast) (Hansenula polymorpha): ATG2, Autophagy-related protein 2 (A7KAI1; by similarity); ATG9, Autophagy-related protein 9 (A7KAI7; by similarity)
- Plasmodium berghei (strain Anka): PLSCR, Phospholipid scramblase (A0A509AGE2; physiological direction left-to-right; by similarity)
- Podospora anserina (Pleurage anserina): ATG9, Autophagy-related protein 9 (Q875A7; by similarity)
- Pongo abelii (Sumatran orangutan) (Pongo pygmaeus abelii): SERINC3, Serine incorporator 3 (Q5R533; by similarity); CLPTM1L, Lipid scramblase CLPTM1L (Q5R7B1; by similarity); VMP1, Vacuole membrane protein 1 (Q5R9K4; by similarity); TMEM41B, Transmembrane protein 41B (Q5RBZ8; by similarity); ATG9A, Autophagy-related protein 9A (Q5RCS0; by similarity)
- Pyricularia oryzae (strain 70-15 / ATCC MYA-4617 / FGSC 8958) (Rice blast fungus) (Magnaporthe oryzae): ATG9, Autophagy-related protein 9 (Q51WZ9; by similarity); ATG2, Autophagy-related protein 2 (Q51ZN8; by similarity)
- Saccharomyces cerevisiae (strain YJM789) (Baker's yeast): ATG2, Autophagy-related protein 2 (A6ZRK1; by similarity); ATG9, Autophagy-related protein 9 (A6ZXH8; by similarity)
- Scheffersomyces stipitis (strain ATCC 58785 / CBS 6054 / NBRC 10063 / NRRL Y-11545) (Yeast) (Pichia stipitis): ATG2, Autophagy-related protein 2 (A3LT28; by similarity); ATG9, Autophagy-related protein 9 (A3LZS3; by similarity)
- Sclerotinia sclerotiorum (strain ATCC 18683 / 1980 / Ss-1) (White mold) (Whetzelinia sclerotiorum): atg2, Autophagy-related protein 2 (A7E6F5; by similarity); atg9, Autophagy-related protein 9 (A7ERK1; by similarity)
- Sus scrofa (Pig): MTTP, Microsomal triglyceride transfer protein large subunit (Q865F1; physiological direction left-to-right; by similarity)
- Vanderwaltozyma polyspora (strain ATCC 22028 / DSM 70294 / BCRC 21397 / CBS 2163 / NBRC 10782 / NRRL Y-8283 / UCD 57-17) (Kluyveromyces polysporus): ATG2, Autophagy-related protein 2 (A7TM79; by similarity); ATG9, Autophagy-related protein 9 (A7TR50; by similarity)
- Xenopus laevis (African clawed frog): tmem41b, Transmembrane protein 41B (Q5U4K5; by similarity); vmp1, Vacuole membrane protein 1 (Q6INE8; by similarity)
- Xenopus tropicalis (Western clawed frog) (Silurana tropicalis): tmem41b, Transmembrane protein 41B (A4II98; by similarity); atg2a, Autophagy-related protein 2 homolog A (Q08D51; by similarity); vmp1, Vacuole membrane protein 1 (Q68EQ9; by similarity)
- Yarrowia lipolytica (strain CLIB 122 / E 150) (Yeast) (Candida lipolytica): ATG9, Autophagy-related protein 9 (Q6C2F5; by similarity); ATG2, Autophagy-related protein 2 (Q6C6M0; by similarity)

Literature: PMID:10079112, PMID:16478722, PMID:9132017, PMID:35344438, PMID:15897609, PMID:18629440
